Pathway: CTP biosynthesis via de novo pathway
Organism: Helicobacter acinonychis (strain Sheeba)

Class: Pyrimidine metabolism

Sub-pathway: UDP from UMP (UMPK route)
Step 1 of 1: Uridylate kinase, gene pyrH (Hac_0636), UniProt Q17Y33, EC 2.7.4.22
  UMP + ATP = UDP + ADP [RHEA:24400]
  Regulation: Inhibited by UTP.
  Location: Cytoplasm
  Function: Catalyzes the reversible phosphorylation of UMP to UDP.
  Evidence for the pathway: by sequence model
